Organism: Homo sapiens

Regulation collected from pathway and interaction resources:
- NR1I2 (Nuclear receptor subfamily 1 group I member 2) induces transcription of [this gene product] [HTRI, HTRIdb, DoRothEA confidence D; PMID 19129222]
- hsa-miR-3150a-3p targets the mRNA of [this gene product] [miRTarBase; PMID 34900992]

Intercellular roles and location: cell surface, intracellular, receptor, transmembrane, transporter

Target: SLC17A9
Identifier: Q9BYT1
Protein name: Voltage-gated purine nucleotide uniporter SLC17A9